Mechanisms of vascular aging
The mechanisms of vascular aging. Shan Wang, et al. Aging Med (Milton). 2021 Jun;4(2):153-158. PMC8251869, F1

Inflammation signaling pathway underlying vascular aging
